OLFML3 (olfactomedin-like 3)
Signalling relations curated in SPIKE. Organism: Homo sapiens.

- Interacts with: CKMT2 (IP) [PMID 16169070]; HSPB3 (IP) [PMID 16169070]; FEZ1 (IP) [PMID 16169070]; SETDB1 (IP) [PMID 16169070]